Biosynthesis of poaeamide A in Pseudomonas poae RE*1-1-14

Organism: Pseudomonas poae RE*1-1-14 (NCBI taxon 1282356)
Biosynthetic class: NRPS, Type I (release by macrolactonization)
Locus: CP004045.1, positions 2532001-2542890. Evidence linking the locus to the compound: Knock-out studies
Annotation: completeness complete, quality questionable, entry retired (Entry split over multiple genomic loci).

Compounds
- poaeamide A: C61H108N10O17, 1252.7894 Da; SMILES CCCCCCC[C@@H](O)CC(N[C@@H](CC(C)C)C(N[C@H](CCC(O)=O)C(N[C@@H](C(N[C@H](CC(C)C)C(N[C@H](C(N[C@H](CO)C(N[C@@H](CC(C)C)C(N[C@H](C(N[C@@H](C(N[C@H](C1=O)[C@H](CC)C)=O)CO)=O)CC(C)C)=O)=O)=O)CC(C)C)=O)=O)[C@H](O1)C)=O)=O)=O; bioactivity: antifungal, antioomycete; structure evidence: NMR; Mass spectrometry; Chemical derivatisation

Assembly line
Module 1 on poaA (NRPS type1): condensation (Starter) - adenylation selecting leucine [Structure-based inference]. inactive
Module 2 on poaA (NRPS type1): condensation (Dual) - adenylation selecting glutamic acid [Structure-based inference] - epimerase. inactive
Module 3 on poaB (NRPS type1): condensation (Dual) - adenylation selecting threonine [Structure-based inference] - epimerase. inactive
Module 4 on poaB (NRPS type1): condensation (Dual) - adenylation selecting leucine [Structure-based inference] - epimerase. inactive
Module 5 on poaB (NRPS type1): condensation (Dual) - adenylation selecting leucine [Structure-based inference]. inactive
Module 6 on poaB (NRPS type1): condensation (Dual) - adenylation selecting serine [Structure-based inference] - epimerase. inactive
Module 7 on poaC (NRPS type1): condensation (Dual) - adenylation selecting leucine [Structure-based inference]. inactive
Module 8 on poaC (NRPS type1): condensation (LCL) - adenylation selecting leucine [Structure-based inference]. inactive
Module 9 on poaC (NRPS type1): condensation (LCL) - adenylation selecting serine [Structure-based inference] - epimerase. inactive
Module 10 on poaC (NRPS type1): condensation (Dual) - adenylation selecting isoleucine [Structure-based inference]. inactive

Annotated genes
- poaA (AGE26255.1): NRPS modules and related proteins. role: scaffold biosynthesis (shown by knock-out)
- luxR1 (AGE26256.1): LuxR family transcriptional regulators. role: regulation
- poaB (AGE25479.1): NRPS modules and related proteins. role: scaffold biosynthesis (shown by knock-out)
- poaC (AGE25480.1): NRPS modules and related proteins. role: scaffold biosynthesis (shown by knock-out)
- abc1 (AGE25481.1): putative drug-efflux protein. role: transport
- abc2 (AGE25482.1): putative drug-efflux protein. role: transport
- luxR2 (AGE25483.1): LuxR family transcriptional regulators. role: regulation
- H045_07025: magnesium chelatase. COG1239 Mg-chelatase subunit ChlI
- H045_07030: magnesium chelatase subunit ChlD. COG1240 Mg-chelatase subunit ChlD
- H045_07035: putative non-ribosomal peptide synthetase. COG1020 Non-ribosomal peptide synthetase modules and related proteins
- H045_07040: amino acid adenylation protein. COG1020 Non-ribosomal peptide synthetase modules and related proteins
- H045_07045: putative drug-efflux protein. COG0845 Membrane-fusion protein
- H045_07050: macrolide-specific ABC-type efflux carrier. COG1136 ABC-type antimicrobial peptide transport system, ATPase component
- H045_07055: putative LuxR family regulatory protein. COG2771 DNA-binding HTH domain-containing proteins

References: PMID 25761208